MNXR185788: sulfocysteine:proton symport

Reaction: PMF (MNXM01) [side 1] + S-sulfo-L-cysteine (MNXM732924) [side 1] = PMF (MNXM01) [side 2] + S-sulfo-L-cysteine (MNXM732924) [side 2]
Mass and charge balanced. Transport between compartments.
Compounds:
- PMF (MNXM01; mnx:PMF), H, charge 1, SMILES [H+]
- S-sulfo-L-cysteine (MNXM732924; chebi:62225), C3H6NO5S2, charge -1, SMILES [NH3+][C@@H](CSS(=O)(=O)[O-])C(=O)[O-]

The same reaction in each source database:
- MetaCyc TRANS-RXN-330 (sulfocysteine:proton symport): S-sulfo-L-cysteine [outside] + H+ [outside] <=> S-sulfo-L-cysteine [inside] + H+ [inside]
- ModelSEED rxn44543 (sulfocysteine:proton symport): H+ [outside] + L-Selenocysteine [outside] = H+ [inside] + L-Selenocysteine [inside]
